Pathway figure: MiR-27a as a diagnostic biomarker and potential therapeutic target in systemic sclerosis
Paper: MiR-27a as a diagnostic biomarker and potential therapeutic target in systemic sclerosis. Paria Bayati, et al. Sci Rep. 2022;12:18932. PMC9640682, F4
Automatic matches of the figure's words to Homo sapiens gene names (unchecked): STAT3, GLI1, CTNNB1, IGF1, HGF, GRB2, PDK1, TRAF6, SMAD2, SMAD3, SMAD4, ILK, CDH2, MMP13

Caption: Predicted targets of miR-27a in the EMT pathway. miR-27a could interact with and target multiple gene transcripts contributing to the EMT signaling pathway which eventually results in the differentiation of fibroblasts into myofibroblasts; these cells are responsible for the development of fibrosis which is a key feature of SSc.
